HutC regulon
Pseudomonas entomophila L48, RegPrecise 3

Biological process: Histidine utilization
Effector: cis-Urocanic acid
Regulator family: GntR/Others
Regulator locus tag: PSEEN5099
Regulog: HutC - Pseudomonadaceae
Regulator type: Transcription factor
Regulation mode: repressor
Size: 9 genes in 4 operons
Method: comparative genomics reconstruction; positions are relative to the first gene's start codon

Regulated operons:
Operon hutC-hutD
  Site: CAACTTGTATATACATATAC at -88 (score 5.2)
  hutC (PSEEN5099): Histidine utilization repressor, GntR family
  hutD (PSEEN5098): Conserved hypothetical protein related to histidine degradation
Operon hutF
  Site: GTATATGTATATACAAGTTG at -41 (score 5.2)
  hutF (PSEEN5100): Formiminoglutamic iminohydrolase (EC 3.5.3.13)
Operon COG1457 (CodB)
  Site: AGACTTGTATATACATGCTC at -101 (score 5.1)
  COG1457 (CodB) (PSEEN3026): Permease, cytosine/purines, uracil, thiamine, allantoin family protein
Operon hutU-hutH-hisT-hutI-hutG
  Site: ATGCTTGTACATACAAGTAA at -84 (score 6.5)
  hutU (PSEEN5097): Urocanate hydratase (EC 4.2.1.49)
  hutH (PSEEN5096): Histidine ammonia-lyase (EC 4.3.1.3)
  hisT (PSEEN5095): Histidine transport protein (permease)
  hutI (PSEEN5094): Imidazolonepropionase (EC 3.5.2.7)
  hutG (PSEEN5093): N-formylglutamate deformylase (EC 3.5.1.68)
